Pathway: UMP biosynthesis via de novo pathway
Organism: Lactobacillus delbrueckii subsp. bulgaricus (strain ATCC 11842 / DSM 20081 / BCRC 10696 / JCM 1002 / NBRC 13953 / NCIMB 11778 / NCTC 12712 / WDCM 00102 / Lb 14)

Class: Pyrimidine metabolism

Member: Dihydroorotate dehydrogenase A (fumarate), gene pyrD (Ldb2114), UniProt Q1G864, EC 1.3.98.1
  (S)-dihydroorotate + fumarate = orotate + succinate [RHEA:30059]
  Cofactors: FMN
  Location: Cytoplasm

Sub-pathway: (S)-dihydroorotate from bicarbonate
Step 2 of 3: Aspartate carbamoyltransferase catalytic subunit, gene pyrB (Ldb2112), UniProt Q1G866, EC 2.1.3.2
  carbamoyl phosphate + L-aspartate = N-carbamoyl-L-aspartate + phosphate + H(+) [RHEA:20013]
  Evidence for the pathway: by sequence model
Step 3 of 3: Dihydroorotase, gene pyrC (Ldb2111), UniProt Q1G867, EC 3.5.2.3
  (S)-dihydroorotate + H2O = N-carbamoyl-L-aspartate + H(+) [RHEA:24296]
  Cofactors: Zn(2+)
  Function: Catalyzes the reversible cyclization of carbamoyl aspartate to dihydroorotate.
  Evidence for the pathway: by sequence model

Sub-pathway: UMP from orotate
Step 2 of 2: Orotidine 5'-phosphate decarboxylase, gene pyrF (Ldb1531), UniProt Q1G991, EC 4.1.1.23
  orotidine 5'-phosphate + H(+) = UMP + CO2 [RHEA:11596]
  Evidence for the pathway: by sequence model
